Organism: Homo sapiens
Source: PhosphoSitePlus regulatory sites

Modified sites with a known effect (3):
- S83 phosphorylation: DEGHSNSsPRHSEAA | function: phosphorylation | process: transcription, inhibited; RNA stability, altered | other binding: RNA (induced) | PMID 11903055; 12819194; 36041631
- S87 phosphorylation: SNSSPRHsEAATAQR | function: phosphorylation | process: transcription, induced; RNA stability, altered | other binding: RNA (induced) | PMID 11903055; 12819194; 36041631
- K218 monomethylation: IELPMDNkTNKRRGF | domain RRM_1 | function: molecular association, regulation | protein binding: L3MBTL iso4 (induced) | PMID 23583077

Protein: HNRNPD (heterogeneous nuclear ribonucleoprotein D)
Protein type: RNA splicing; RNA-binding
UniProt: Q14103
